Kinetic measurements of one enzymatic reaction
Cochlearia officinalis: With NAD(+) or NADP(+) as acceptor (EC 1.1.1), TR (A7DY56). Source: Substrate flexibility and reaction specificity of tropinone reductase-like short-chain dehydrogenases (PMID 24583623).
  forward direction; recombinant; pH 5, 30 °C; Km((+)-Camphor) 0.001038 ± 0.0002678 M, concentration(NADPH) 0.0002 M, concentration((+)-Camphor) 1e-05 to 0.005 M, kcat 0.06 ± 0.007 s^-1, kcat/Km((+)-Camphor) 60 M^-1 s^-1

Reaction: H+ + NADPH + (+)-Camphor <-> NADP+ + (+)-Borneol (SABIO-RK)
MetaNetX Reaction: MNXR172571